Cntnap2-Kcna2 complex
Organism: Rattus norvegicus
Source: CORUM 5.0

Subunits:
1. Cntnap2
2. Kcna2